Men1 (menin 1)
Rattus norvegicus, PhosphoSitePlus regulatory sites

Protein type: Transcription, coactivator/corepressor
UniProt: Q9WVR8

Modified sites with a known effect (1):
- S487 phosphorylation: RRGPRREsKPEEPPP | domain Menin | function: molecular association, regulation | process: cell growth, induced; transcription, induced | protein binding: MYH9 (induced); ACTB (induced) | note: induce insulin mRNA level and loss of its ability to repress cell proliferation. attenuation of SUV39H1 and HDAC1 mediated repression | PMID 30792230
